Pathway figure: Network-Based Kernel Machine Test for the Identification of Risk Pathways in Genome-Wide Association Studies
Paper: A Network-Based Kernel Machine Test for the Identification of Risk Pathways in Genome-Wide Association Studies. Saskia Freytag, et al. Hum Hered. ;76(2):64-75. PMC4026009, Figure 3
Automatic matches of the figure's words to Homo sapiens gene names (unchecked): HNF1A, HNF4G, PAX6, GCK, NEUROG3, FOXA2, PDX1, HNF4A, PKLR, SLC2A2, PAX4, ONECUT1, HNF1B, MAFA, INS, FOXA3, NEUROD1, IAPP, HES1, NR5A2, NRAS, BRAF, CCND1, TP53, CDKN1A, RB1, BAD, CDK4, MDM2

Caption: The corresponding HUGO gene identifiers for each node are given in the legend on the left hand-side. Solid lines correspond to activations and dashed lines to inhibitions. The ‘connected’ scenario refers to the simulations where genes with causal SNPs are close to each other, while in the ‘apart’ scenario the genes with causal SNPs are far apart.
